Organism: Polynucleobacter asymbioticus (strain DSM 18221 / CIP 109841 / QLW-P1DMWA-1) (Polynucleobacter necessarius subsp. asymbioticus)

Sub-pathway: phosphatidylethanolamine from CDP-diacylglycerol
Step 2 of 2: Phosphatidylserine decarboxylase proenzyme, gene psd (Pnuc_1060), UniProt A4SXR2, EC 4.1.1.65
  a 1,2-diacyl-sn-glycero-3-phospho-L-serine + H(+) = a 1,2-diacyl-sn-glycero-3-phosphoethanolamine + CO2 [RHEA:20828]
  Cofactors: pyruvate
  Location: Cell membrane; Peripheral membrane protein
  Function: Catalyzes the formation of phosphatidylethanolamine (PtdEtn) from phosphatidylserine (PtdSer).
  Evidence for the pathway: by sequence model

Pathway: phosphatidylethanolamine biosynthesis (phospholipid metabolism) in Polynucleobacter asymbioticus (strain DSM 18221 / CIP 109841 / QLW-P1DMWA-1) (Polynucleobacter necessarius subsp. asymbioticus).
